# hsa-miR-7107-5p

Organism: Homo sapiens
Source: miRTarBase
Content: experimentally tested microRNA to target interactions; genes are those of the organism named

Weak evidence from HITS-CLIP, PMID 19536157 (10):
ACOX1, FAHD1, HAUS2, NAT14, PAOX, PPP1R12C, RBM41, TBL3, ZBED1, ZNF454

Weak evidence from HITS-CLIP, PMID 22927820 (1):
ENTPD4

Weak evidence from HITS-CLIP, PMID 23313552 (53):
- SLC25A33 (solute carrier family 25 member 33)
- XTBD1 (XRN2 binding domain containing 1)
- LY6G5B (lymphocyte antigen 6 family member G5B)
- HOOK3 (hook microtubule tethering protein 3)
- MSH3 (mutS homolog 3)
- TENT4B (terminal nucleotidyltransferase 4B)
- BHMT2 (betaine--homocysteine S-methyltransferase 2)
- ZNF665 (zinc finger protein 665)
- ASB16 (ankyrin repeat and SOCS box containing 16)
- HAS2 (hyaluronan synthase 2)
- PTGIS (prostaglandin I2 synthase)
- CRISPLD2 (cysteine rich secretory protein LCCL domain containing 2)
- OCIAD1 (OCIA domain containing 1)
- IRAK4 (interleukin 1 receptor associated kinase 4)
- MYPN (myopalladin)
- SANBR (SANT and BTB domain regulator of CSR)
- TLR7 (toll like receptor 7)
- ESR2 (estrogen receptor 2)
- DNAL1 (dynein axonemal light chain 1)
- TIMM10 (translocase of inner mitochondrial membrane 10)
- METTL21A (methyltransferase 21A, HSPA lysine)
- THEM4 (thioesterase superfamily member 4)
- METTL8 (methyltransferase 8, tRNA N3-cytidine)
- LRIF1 (ligand dependent nuclear receptor interacting factor 1)
- MICA (MHC class I polypeptide-related sequence A)
- PRIM1 (DNA primase subunit 1)
- KIAA0930 (KIAA0930)
- MRI1 (methylthioribose-1-phosphate isomerase 1)
- ZNF347 (zinc finger protein 347)
- TECPR2 (tectonin beta-propeller repeat containing 2)
- DCTN5 (dynactin subunit 5)
- GPR137B (G protein-coupled receptor 137B)
- GNB5 (G protein subunit beta 5)
- SYNPO2L (synaptopodin 2 like)
- COX19 (cytochrome c oxidase assembly factor COX19)
- DNAJB4 (DnaJ heat shock protein family (Hsp40) member B4)
- SPEM1 (spermatid maturation 1)
- CEP104 (centrosomal protein 104)
- DNAJB13 (DnaJ heat shock protein family (Hsp40) member B13)
- MYO1F (myosin IF)
- VPS53 (VPS53 subunit of GARP complex)
- RFK (riboflavin kinase)
- CAPZA2 (capping actin protein of muscle Z-line subunit alpha 2)
- ZNF682 (zinc finger protein 682)
- ZBTB25 (zinc finger and BTB domain containing 25)
- GEMIN8 (gem nuclear organelle associated protein 8)
- ABHD18 (abhydrolase domain containing 18)
- SLC35F5 (solute carrier family 35 member F5)
- MRPL37 (mitochondrial ribosomal protein L37)
- ATP1B3 (ATPase Na+/K+ transporting subunit beta 3)
- MBD1 (methyl-CpG binding domain protein 1)
- KLHL27 (kelch like family member 27)
- ZMAT3 (zinc finger matrin-type 3)

Weak evidence from HITS-CLIP, PMID 23824327 (53):
- SMURF2 (SMAD specific E3 ubiquitin protein ligase 2)
- ZBTB43 (zinc finger and BTB domain containing 43)
- AOPEP (aminopeptidase O (putative))
- STOML1 (stomatin like 1)
- CD96 (CD96 molecule)
- TCN2 (transcobalamin 2)
- COA8 (cytochrome c oxidase assembly factor 8)
- GNE (glucosamine (UDP-N-acetyl)-2-epimerase/N-acetylmannosamine kinase)
- LACTB (lactamase beta)
- MAPK14 (mitogen-activated protein kinase 14)
- POLR3A (RNA polymerase III subunit A)
- MFSD2A (MFSD2 lysolipid transporter A, lysophospholipid)
- SPCS1 (signal peptidase complex subunit 1)
- ABHD15 (abhydrolase domain containing 15)
- IRF1 (interferon regulatory factor 1)
- SPIB (Spi-B transcription factor)
- CYTIP (cytohesin 1 interacting protein)
- GBP4 (guanylate binding protein 4)
- BORCS5 (BLOC-1 related complex subunit 5)
- HS3ST1 (heparan sulfate-glucosamine 3-sulfotransferase 1)
- GTPBP10 (GTP binding protein 10)
- ATCAY (ATCAY kinesin light chain interacting caytaxin)
- GCNT1 (glucosaminyl (N-acetyl) transferase 1)
- NPHP1 (nephrocystin 1)
- SLC1A5 (solute carrier family 1 member 5)
- CYP20A1 (cytochrome P450 family 20 subfamily A member 1)
- RRP36 (ribosomal RNA processing 36)
- ZNF699 (zinc finger protein 699)
- WDR53 (WD repeat domain 53)
- MMAB (metabolism of cobalamin associated B)
- WDR12 (WD repeat domain 12)
- CACNG8 (calcium voltage-gated channel auxiliary subunit gamma 8)
- TMOD3 (tropomodulin 3)
- MEAF6 (MYST/Esa1 associated factor 6)
- SRCAP (Snf2 related CREBBP activator protein)
- PPP1R3B (protein phosphatase 1 regulatory subunit 3B)
- GDPD1 (glycerophosphodiester phosphodiesterase domain containing 1)
- NWD1 (NACHT and WD repeat domain containing 1)
- ISG20L2 (interferon stimulated exonuclease gene 20 like 2)
- GBX2 (gastrulation brain homeobox 2)
- C1orf87 (chromosome 1 open reading frame 87)
- CHCHD5 (coiled-coil-helix-coiled-coil-helix domain containing 5)
- DCUN1D2 (defective in cullin neddylation 1 domain containing 2)
- GTF2H2C (GTF2H2 family member C)
- MTRNR2L5 (MT-RNR2 like 5 (pseudogene))
- ZNF430 (zinc finger protein 430)
- PALD1 (phosphatase domain containing paladin 1)
- SHB (SH2 domain containing adaptor protein B)
- LIPG (lipase G, endothelial type)
- RAB11FIP1 (RAB11 family interacting protein 1)
- RPL24 (ribosomal protein L24)
- MELK (maternal embryonic leucine zipper kinase)
- METTL14 (methyltransferase 14, N6-adenosine-methyltransferase non-catalytic subunit)

Weak evidence from HITS-CLIP, PMID 27418678 (5):
DCPH1, ZNF584, SP2, LRRC58, DFFA

Weak evidence from PAR-CLIP, PMID 20371350 (4):
RGS19, SHMT1, PCSK9, SLC27A1

Weak evidence from PAR-CLIP, PMID 21572407 (4):
SETD5, PLEKHA3, GON7, FUT9

Weak evidence from PAR-CLIP, PMID 22012620 (1):
- TXK (TXK tyrosine kinase)

Weak evidence from PAR-CLIP, PMID 23446348 (12):
C1orf35, F8A2, F8A3, FBXO6, FOS, KCTD21, LRRC27, MLH1, QSOX1, RBM4B, SERTAD3, VAV3

Weak evidence from PAR-CLIP, PMID 23592263 (4):
CASP16P, TCF21, TDRKH, ZNF610

Weak evidence from PAR-CLIP, PMID 24398324 (1):
- CCND1 (cyclin D1)

Weak evidence from PAR-CLIP, PMID 26701625 (3):
PKD1, RAB3IP, SURF4

Weak evidence from PAR-CLIP, PMID 27292025 (6):
- METTL22 (methyltransferase 22, Kin17 lysine)
- DUSP8 (dual specificity phosphatase 8)
- TOR4A (torsin family 4 member A)
- ZNF101 (zinc finger protein 101)
- FAM27E2 (family with sequence similarity 27 member E2)
- ALDOA (aldolase, fructose-bisphosphate A)
